L-fucose metabolism in Escherichia coli O6:H1 (strain CFT073 / ATCC 700928 / UPEC)

Class: Carbohydrate metabolism

Member: L-fucose mutarotase, gene fucU (c3374), UniProt P0AEN9, EC 5.1.3.29
  alpha-L-fucose = beta-L-fucose [RHEA:25580]
  Location: Cytoplasm
  Function: Involved in the anomeric conversion of L-fucose.
  Evidence for the pathway: by sequence model
